Role of lipid metabolism
Caenorhabditis elegans pathway, WikiPathways WP2915
Classified as: lipid metabolic pathway

"Lipases regulate life span in C. elegans. Several lipases, K04A8.5, LIPS-7, FIL-1, FIL-2, and ATGL-1, have been demonstrated to influence the lifespan of C. elegans. The
figure depicts the mechanisms by which these lipases are regulated and the pathways by which they affect longevity. Well fed animals were shown to live longer during
germline stem cell (GSC) arrest. This phenotype depends on K04A8.5 lipase activity, which was suggested to be promoted by the KRI-1/DAF-16 signalling pathway.
Additionally, a ctbp-1 mutant also displayed increased lifespan during well fed conditions. It was proposed that this NAD(H)-dependent corepressor, CTBP-1, acted
downstream of SIR2.1 and DAF-2 but up stream of DAF-16. One of its target genes lips-7 encodes a lipase and is required for the increased life span of ctbp-1 mutants. IRE-1
and HSP-4, which are normally involved in the unfolded protein response, are required for expression of FIL-1 and FIL-2 during starvation. The two transcription regulators,
SBP-1 and CBP-1, are likewise required for FIL-1 and FIL-2 induction. The a2 catalytic subunit of AMP-dependent kinase (AMPK) regulates the activity of the C. elegans
paralogue of the adipose triglyceride lipase, ATGL-1, during the dauer stage. AMPK is regulated by AMP levels and by phosphorylation by human homologue of LKB1 kinase
PAR-4." Fig 1. Elle, et al., 2010. Fat storage genes identified in McKay et al., 2003.

How the pathway is wired (the order is not curated; it follows the arrows of the diagram):
1. DAF-2 stimulates CTBP-1 (dashed line)
2. CTBP-1 -| DAF-16 translocation to nucleus [nucleus]
3. DAF-16 translocation to nucleus [nucleus] is linked to DAF-16 [nucleus]
4. DAF-16 [nucleus] stimulates lipl-4 [nucleus]
5. DAF-16 [nucleus] stimulates lips-7 [nucleus]
6. lipl-4 [nucleus] -> LIFESPAN
7. lips-7 [nucleus] -> LIFESPAN
8. SIR-2.1/SIR2.1 -| CTBP-1 (dashed line)
9. Starvation stimulates [Unfolded protein response (UPR)]
10. Starvation stimulates CBP-1 [nucleus]
11. Starvation stimulates SBP-1 [nucleus]
12. [Unfolded protein response (UPR)] stimulates HSP-4
13. HSP-4 stimulates IRE-1
14. IRE-1 stimulates lips-7 [nucleus]
15. IRE-1 stimulates fil-1 [nucleus]
16. fil-1 [nucleus] -> LIFESPAN
17. CBP-1 [nucleus] stimulates lips-7 [nucleus]
18. CBP-1 [nucleus] stimulates fil-1 [nucleus]
19. SBP-1 [nucleus] stimulates lips-7 [nucleus]
20. SBP-1 [nucleus] stimulates fil-1 [nucleus]
21. KRI-1 stimulates DAF-16 translocation to nucleus [nucleus] (dashed line)
22. DAF-16 is linked to DAF-16 translocation to nucleus [nucleus]
23. PAR-4 => Phosphorylation of AAK-2 (daf-16)
24. Phosphorylation of AAK-2 (daf-16) is linked to Phosphorylated AAK-2
25. Phosphorylated AAK-2 -> ATGL-1
26. ATGL-1 -| LIFESPAN
27. AAK-2 is linked to Phosphorylation of AAK-2 (daf-16)
28. ATP is linked to Phosphorylation of AAK-2 (daf-16)

Also drawn, without a connecting line: LPD-3; LPD-7; CCO-1/LPD-4 (cox-5B); LPD-8 (nfu-1); LPD-5; MAC-1; LPD-6; LPD-9

Members (23): lpd-5, lpd-6, cox-5B, lpd-3, sir-2.1, lpd-9, mac-1, nfu-1, lpd-7, sbp-1, cbp-1, hsp-4, atgl-1, aak-2, par-4, kri-1, lips-7, daf-16, ctbp-1, daf-2, lipl-4, fil-1, ire-1

Compounds: ATP

Linked pathways: Unfolded protein response (UPR)
Diagram labels: Key; Inhibits; Proposed to inhibit; Well fed animals; Proposed to stimulate; Stimulates; Conditional stimulation; Regulates; Phosphorylates; Positively influences; Negatively influences; Dauer animals; Fat storage
Literature for components:
- LPD-5: PMID 12530969
- LPD-6: PMID 12530969
- CCO-1/LPD-4 (cox-5B): PMID 12530969
- LPD-3: PMID 12530969
- SIR-2.1/SIR2.1: PMID 20371247
- LPD-9: PMID 12530969
- MAC-1: PMID 12530969
- LPD-8 (nfu-1): PMID 12530969
- LPD-7: PMID 12530969
- SBP-1: PMID 20371247
- CBP-1: PMID 20371247
- HSP-4: PMID 20371247
- ATGL-1: PMID 20371247
- Phosphorylated AAK-2: PMID 20371247
- PAR-4: PMID 20371247
- KRI-1: PMID 20371247
- lips-7: PMID 20371247
- DAF-16: PMID 20371247
- CTBP-1: PMID 20371247
- DAF-2: PMID 20371247
- lipl-4: PMID 20371247
- DAF-16 translocation to nucleus: PMID 20371247
- fil-1: PMID 20371247
- IRE-1: PMID 20371247
- Phosphorylation of AAK-2 (daf-16): PMID 20371247
- AAK-2: PMID 20371247
References:
- Elle IC et al. (2010) Something worth dyeing for: molecular tools for the dissection of lipid metabolism in Caenorhabditis elegans. FEBS Lett. PMID 20371247
- McKay RM et al. (2003) C elegans: a model for exploring the genetics of fat storage. Dev Cell. PMID 12530969